bacteriochlorophyllide-a dehydrogenase
Rhea reaction RHEA:48764

Enzyme classification: EC 1.1.1.396, bacteriochlorophyllide-a dehydrogenase
Equation: 3-devinyl-3-(1-hydroxyethyl)chlorophyllide a + NAD(+) = 3-acetyl-3-devinylchlorophyllide a + NADH + H(+)
Left side:
- 3-devinyl-3-(1-hydroxyethyl)chlorophyllide a [3-(1-hydroxyethyl)chlorophyllide a(2−)]: CHEBI:90792; formula C35H34MgN4O6, charge -2; SMILES CCC1=C(C)C2=[N+]3C1=Cc1c(C)c4c5n1[Mg-2]31n3c(c(C)c(C(C)O)c3=C2)=CC2=[N+]1C(=C5[C-](C(=O)OC)C4=O)[C@@H](CCC(=O)[O-])[C@@H]2C
- NAD(+) [NAD(1−)]: CHEBI:57540; formula C21H26N7O14P2, charge -1; SMILES NC(=O)c1ccc[n+]([C@@H]2O[C@H](COP(=O)([O-])OP(=O)([O-])OC[C@H]3O[C@@H](n4cnc5c(N)ncnc54)[C@H](O)[C@@H]3O)[C@@H](O)[C@H]2O)c1
Right side:
- 3-acetyl-3-devinylchlorophyllide a [3-acetylchlorophyllide a(2−)]: CHEBI:90794; formula C35H32MgN4O6, charge -2; SMILES CCC1=C(C)C2=[N+]3C1=Cc1c(C)c4c5n1[Mg-2]31n3c(c(C)c(C(C)=O)c3=C2)=CC2=[N+]1C(=C5[C-](C(=O)OC)C4=O)[C@@H](CCC(=O)[O-])[C@@H]2C
- NADH [NADH(2−)]: CHEBI:57945; formula C21H27N7O14P2, charge -2; SMILES NC(=O)C1=CN([C@@H]2O[C@H](COP(=O)([O-])OP(=O)([O-])OC[C@H]3O[C@@H](n4cnc5c(N)ncnc54)[C@H](O)[C@@H]3O)[C@@H](O)[C@H]2O)C=CC1
- H(+) [hydron]: CHEBI:15378; formula H, charge 1; SMILES [H+]
Reaction SMILES (left to right): CCC1=C(C)C2=[N+]3/C1=C\C1=C(/C)C4=C5C(=C6[C@@H](CCC(=O)[O-])[C@H](C)C7=[N+]6[Mg-2]3(N51)N1/C(=C\7)C(C)=C(C(C)O)/C1=C/2)[C-](C(=O)OC)C4=O.NC(=O)C1=CC=C[N+]([C@@H]2O[C@H](COP(=O)([O-])OP(=O)([O-])OC[C@H]3O[C@@H](N4C=NC5=C4N=CN=C5N)[C@H](O)[C@@H]3O)[C@@H](O)[C@H]2O)=C1>>CCC1=C(C)C2=[N+]3/C1=C\C1=C(/C)C4=C5C(=C6[C@@H](CCC(=O)[O-])[C@H](C)C7=[N+]6[Mg-2]3(N51)N1/C(=C\7)C(C)=C(C(C)=O)/C1=C/2)[C-](C(=O)OC)C4=O.NC(=O)C1=CN([C@@H]2O[C@H](COP(=O)([O-])OP(=O)([O-])OC[C@H]3O[C@@H](N4C=NC5=C4N=CN=C5N)[C@H](O)[C@@H]3O)[C@@H](O)[C@H]2O)C=CC1.[H+]
Status: approved, chemically balanced.
Cross-references: MetaCyc RXN-17424

Enzymes curated in Swiss-Prot (4 proteins, 4 organisms):
- Chlorobaculum tepidum (strain ATCC 49652 / DSM 12025 / NBRC 103806 / TLS) (Chlorobium tepidum): bchC, Bacteriochlorophyllide-a dehydrogenase (Q8KCJ7; physiological direction left-to-right; experimental; PMID:26088139, PMID:30908616)
- Rhodobacter capsulatus (Rhodopseudomonas capsulata): bchC, Bacteriochlorophyllide-a dehydrogenase (P0CY54; physiological direction left-to-right; experimental; PMID:30908616)
- Cereibacter sphaeroides (strain ATCC 17023 / DSM 158 / JCM 6121 / CCUG 31486 / LMG 2827 / NBRC 12203 / NCIMB 8253 / ATH 2.4.1.) (Rhodobacter sphaeroides): bchC, Bacteriochlorophyllide-a dehydrogenase (Q02430; physiological direction left-to-right; by similarity)
- Rhodobacter capsulatus (strain ATCC BAA-309 / NBRC 16581 / SB1003): bchC, Bacteriochlorophyllide-a dehydrogenase (D5AP79; physiological direction left-to-right; by similarity)

Literature: PMID:26088139, PMID:8437569, PMID:2555268
